Reaction: Dimethylallyltryptophan <-> Elymoclavine (SABIO-RK)
Pathways: Ubiquinone and other terpenoid-quinone biosynthesis
KEGG Reaction: R05088